NFXL1
Organism: Homo sapiens
Identifier: Q6ZNB6
Protein name: NF-X1-type zinc finger protein NFXL1

Regulation collected from pathway and interaction resources:
BIRC6+RPS27A complex activates NFXL1 [SIGNOR; PMID 34199813]
BIRC6+UBA52 complex activates NFXL1 [SIGNOR; PMID 34199813]
BIRC6+UBB complex activates NFXL1 [SIGNOR; PMID 34199813]
BIRC6+UBC complex activates NFXL1 [SIGNOR; PMID 34199813]
RPS27A+UBE2A complex activates NFXL1 [SIGNOR; PMID 34199813]
RPS27A+UBE2B complex activates NFXL1 [SIGNOR; PMID 34199813]
RPS27A+UBE2C complex activates NFXL1 [SIGNOR; PMID 34199813]
RPS27A+UBE2D1 complex activates NFXL1 [SIGNOR; PMID 34199813]
RPS27A+UBE2D2 complex activates NFXL1 [SIGNOR; PMID 34199813]
RPS27A+UBE2D3 complex activates NFXL1 [SIGNOR; PMID 34199813]
RPS27A+UBE2D4 complex activates NFXL1 [SIGNOR; PMID 34199813]
RPS27A+UBE2E1 complex activates NFXL1 [SIGNOR; PMID 34199813]
RPS27A+UBE2E2 complex activates NFXL1 [SIGNOR; PMID 34199813]
RPS27A+UBE2E3 complex activates NFXL1 [SIGNOR; PMID 34199813]
RPS27A+UBE2G1 complex activates NFXL1 [SIGNOR; PMID 34199813]
RPS27A+UBE2G2 complex activates NFXL1 [SIGNOR; PMID 34199813]
RPS27A+UBE2H complex activates NFXL1 [SIGNOR; PMID 34199813]
RPS27A+UBE2I complex activates NFXL1 [SIGNOR; PMID 34199813]
RPS27A+UBE2J1 complex activates NFXL1 [SIGNOR; PMID 34199813]
RPS27A+UBE2J2 complex activates NFXL1 [SIGNOR; PMID 34199813]
RPS27A+UBE2K complex activates NFXL1 [SIGNOR; PMID 34199813]
RPS27A+UBE2L3 complex activates NFXL1 [SIGNOR; PMID 34199813]
RPS27A+UBE2L5 complex activates NFXL1 [SIGNOR; PMID 34199813]
RPS27A+UBE2L6 complex activates NFXL1 [SIGNOR; PMID 34199813]
RPS27A+UBE2M complex activates NFXL1 [SIGNOR; PMID 34199813]
RPS27A+UBE2N complex activates NFXL1 [SIGNOR; PMID 34199813]
RPS27A+UBE2NL complex activates NFXL1 [SIGNOR; PMID 34199813]
RPS27A+UBE2Q1 complex activates NFXL1 [SIGNOR; PMID 34199813]
RPS27A+UBE2Q2 complex activates NFXL1 [SIGNOR; PMID 34199813]
RPS27A+UBE2R2 complex activates NFXL1 [SIGNOR; PMID 34199813]
RPS27A+UBE2S complex activates NFXL1 [SIGNOR; PMID 34199813]
RPS27A+UBE2T complex activates NFXL1 [SIGNOR; PMID 34199813]
RPS27A+UBE2U complex activates NFXL1 [SIGNOR; PMID 34199813]
RPS27A+UBE2V1 complex activates NFXL1 [SIGNOR; PMID 34199813]
RPS27A+UBE2V2 complex activates NFXL1 [SIGNOR; PMID 34199813]
RPS27A+UBE2W complex activates NFXL1 [SIGNOR; PMID 34199813]
RPS27A+UBE2Z complex activates NFXL1 [SIGNOR; PMID 34199813]
UBA52+UBE2A complex activates NFXL1 [SIGNOR; PMID 34199813]
UBA52+UBE2B complex activates NFXL1 [SIGNOR; PMID 34199813]
UBA52+UBE2C complex activates NFXL1 [SIGNOR; PMID 34199813]
UBA52+UBE2D1 complex activates NFXL1 [SIGNOR; PMID 34199813]
UBA52+UBE2D2 complex activates NFXL1 [SIGNOR; PMID 34199813]
UBA52+UBE2D3 complex activates NFXL1 [SIGNOR; PMID 34199813]
UBA52+UBE2D4 complex activates NFXL1 [SIGNOR; PMID 34199813]
UBA52+UBE2E1 complex activates NFXL1 [SIGNOR; PMID 34199813]
UBA52+UBE2E2 complex activates NFXL1 [SIGNOR; PMID 34199813]
UBA52+UBE2E3 complex activates NFXL1 [SIGNOR; PMID 34199813]
UBA52+UBE2G1 complex activates NFXL1 [SIGNOR; PMID 34199813]
UBA52+UBE2G2 complex activates NFXL1 [SIGNOR; PMID 34199813]
UBA52+UBE2H complex activates NFXL1 [SIGNOR; PMID 34199813]
UBA52+UBE2I complex activates NFXL1 [SIGNOR; PMID 34199813]
UBA52+UBE2J1 complex activates NFXL1 [SIGNOR; PMID 34199813]
UBA52+UBE2J2 complex activates NFXL1 [SIGNOR; PMID 34199813]
UBA52+UBE2K complex activates NFXL1 [SIGNOR; PMID 34199813]
UBA52+UBE2L3 complex activates NFXL1 [SIGNOR; PMID 34199813]
UBA52+UBE2L5 complex activates NFXL1 [SIGNOR; PMID 34199813]
UBA52+UBE2L6 complex activates NFXL1 [SIGNOR; PMID 34199813]
UBA52+UBE2M complex activates NFXL1 [SIGNOR; PMID 34199813]
UBA52+UBE2N complex activates NFXL1 [SIGNOR; PMID 34199813]
UBA52+UBE2NL complex activates NFXL1 [SIGNOR; PMID 34199813]
UBA52+UBE2Q1 complex activates NFXL1 [SIGNOR; PMID 34199813]
UBA52+UBE2Q2 complex activates NFXL1 [SIGNOR; PMID 34199813]
UBA52+UBE2R2 complex activates NFXL1 [SIGNOR; PMID 34199813]
UBA52+UBE2S complex activates NFXL1 [SIGNOR; PMID 34199813]
UBA52+UBE2T complex activates NFXL1 [SIGNOR; PMID 34199813]
UBA52+UBE2U complex activates NFXL1 [SIGNOR; PMID 34199813]
UBA52+UBE2V1 complex activates NFXL1 [SIGNOR; PMID 34199813]
UBA52+UBE2V2 complex activates NFXL1 [SIGNOR; PMID 34199813]
UBA52+UBE2W complex activates NFXL1 [SIGNOR; PMID 34199813]
UBA52+UBE2Z complex activates NFXL1 [SIGNOR; PMID 34199813]
UBB+UBE2A complex activates NFXL1 [SIGNOR; PMID 34199813]
UBB+UBE2B complex activates NFXL1 [SIGNOR; PMID 34199813]
UBB+UBE2C complex activates NFXL1 [SIGNOR; PMID 34199813]
UBB+UBE2D1 complex activates NFXL1 [SIGNOR; PMID 34199813]
UBB+UBE2D2 complex activates NFXL1 [SIGNOR; PMID 34199813]
UBB+UBE2D3 complex activates NFXL1 [SIGNOR; PMID 34199813]
UBB+UBE2D4 complex activates NFXL1 [SIGNOR; PMID 34199813]
UBB+UBE2E1 complex activates NFXL1 [SIGNOR; PMID 34199813]
UBB+UBE2E2 complex activates NFXL1 [SIGNOR; PMID 34199813]
UBB+UBE2E3 complex activates NFXL1 [SIGNOR; PMID 34199813]
UBB+UBE2G1 complex activates NFXL1 [SIGNOR; PMID 34199813]
UBB+UBE2G2 complex activates NFXL1 [SIGNOR; PMID 34199813]
UBB+UBE2H complex activates NFXL1 [SIGNOR; PMID 34199813]
UBB+UBE2I complex activates NFXL1 [SIGNOR; PMID 34199813]
UBB+UBE2J1 complex activates NFXL1 [SIGNOR; PMID 34199813]
UBB+UBE2J2 complex activates NFXL1 [SIGNOR; PMID 34199813]
UBB+UBE2K complex activates NFXL1 [SIGNOR; PMID 34199813]
UBB+UBE2L3 complex activates NFXL1 [SIGNOR; PMID 34199813]
UBB+UBE2L5 complex activates NFXL1 [SIGNOR; PMID 34199813]
UBB+UBE2L6 complex activates NFXL1 [SIGNOR; PMID 34199813]
UBB+UBE2M complex activates NFXL1 [SIGNOR; PMID 34199813]
UBB+UBE2N complex activates NFXL1 [SIGNOR; PMID 34199813]
UBB+UBE2NL complex activates NFXL1 [SIGNOR; PMID 34199813]
UBB+UBE2Q1 complex activates NFXL1 [SIGNOR; PMID 34199813]
UBB+UBE2Q2 complex activates NFXL1 [SIGNOR; PMID 34199813]
UBB+UBE2R2 complex activates NFXL1 [SIGNOR; PMID 34199813]
UBB+UBE2S complex activates NFXL1 [SIGNOR; PMID 34199813]
UBB+UBE2T complex activates NFXL1 [SIGNOR; PMID 34199813]
UBB+UBE2U complex activates NFXL1 [SIGNOR; PMID 34199813]
UBB+UBE2V1 complex activates NFXL1 [SIGNOR; PMID 34199813]
UBB+UBE2V2 complex activates NFXL1 [SIGNOR; PMID 34199813]
UBB+UBE2W complex activates NFXL1 [SIGNOR; PMID 34199813]
UBB+UBE2Z complex activates NFXL1 [SIGNOR; PMID 34199813]
UBC+UBE2A complex activates NFXL1 [SIGNOR; PMID 34199813]
UBC+UBE2B complex activates NFXL1 [SIGNOR; PMID 34199813]
UBC+UBE2C complex activates NFXL1 [SIGNOR; PMID 34199813]
UBC+UBE2D1 complex activates NFXL1 [SIGNOR; PMID 34199813]
UBC+UBE2D2 complex activates NFXL1 [SIGNOR; PMID 34199813]
UBC+UBE2D3 complex activates NFXL1 [SIGNOR; PMID 34199813]
UBC+UBE2D4 complex activates NFXL1 [SIGNOR; PMID 34199813]
UBC+UBE2E1 complex activates NFXL1 [SIGNOR; PMID 34199813]
UBC+UBE2E2 complex activates NFXL1 [SIGNOR; PMID 34199813]
UBC+UBE2E3 complex activates NFXL1 [SIGNOR; PMID 34199813]
UBC+UBE2G1 complex activates NFXL1 [SIGNOR; PMID 34199813]
UBC+UBE2G2 complex activates NFXL1 [SIGNOR; PMID 34199813]
UBC+UBE2H complex activates NFXL1 [SIGNOR; PMID 34199813]
UBC+UBE2I complex activates NFXL1 [SIGNOR; PMID 34199813]
UBC+UBE2J1 complex activates NFXL1 [SIGNOR; PMID 34199813]
UBC+UBE2J2 complex activates NFXL1 [SIGNOR; PMID 34199813]
UBC+UBE2K complex activates NFXL1 [SIGNOR; PMID 34199813]
UBC+UBE2L3 complex activates NFXL1 [SIGNOR; PMID 34199813]
UBC+UBE2L5 complex activates NFXL1 [SIGNOR; PMID 34199813]
UBC+UBE2L6 complex activates NFXL1 [SIGNOR; PMID 34199813]
UBC+UBE2M complex activates NFXL1 [SIGNOR; PMID 34199813]
UBC+UBE2N complex activates NFXL1 [SIGNOR; PMID 34199813]
UBC+UBE2NL complex activates NFXL1 [SIGNOR; PMID 34199813]
UBC+UBE2Q1 complex activates NFXL1 [SIGNOR; PMID 34199813]
UBC+UBE2Q2 complex activates NFXL1 [SIGNOR; PMID 34199813]
UBC+UBE2R2 complex activates NFXL1 [SIGNOR; PMID 34199813]
UBC+UBE2S complex activates NFXL1 [SIGNOR; PMID 34199813]
UBC+UBE2T complex activates NFXL1 [SIGNOR; PMID 34199813]
UBC+UBE2U complex activates NFXL1 [SIGNOR; PMID 34199813]
UBC+UBE2V1 complex activates NFXL1 [SIGNOR; PMID 34199813]
UBC+UBE2V2 complex activates NFXL1 [SIGNOR; PMID 34199813]
UBC+UBE2W complex activates NFXL1 [SIGNOR; PMID 34199813]
UBC+UBE2Z complex activates NFXL1 [SIGNOR; PMID 34199813]
AR (Androgen receptor) regulates transcription of NFXL1 [HTRIdb; PMID 20610535]

Intercellular roles and location: intracellular, transmembrane, transmembrane predicted